MNXR122760: reaction in the MetaNetX namespace

Reaction: harmol (MNXM11748) + a reduced two electron carrier (MNXM36) = harmalol (MNXM8697) + Acceptor (MNXM8975)
Not balanced or not checked.
EC numbers: 1.1

The same reaction in each source database:
- MetaCyc RXN-9319: harmalol + an oxidized electron carrier => harmol + a reduced two electron carrier
- ModelSEED rxn41723: Harmalol + Acceptor = harmol + Donor-H2
